EC 2.5.1.68: (2Z,6E)-farnesyl diphosphate synthase (BRENDA)
Reaction: geranyl diphosphate + isopentenyl diphosphate = diphosphate + (2Z,6E)-farnesyl diphosphate
Class: Transferases > Transferring alkyl or aryl groups, other than methyl groups > Transferring alkyl or aryl groups, other than methyl groups (only sub-subclass identified to date)
Synonyms: cis-farnesyl diphosphate synthase, cis-FPS, Mvan 4662, omega,E,Z-FPP, Rv1086, short (C15) chain Z-isoprenyl diphosphate synthase, Z-farnesyl diphosphate synthase, Z-FPP synthase, ZPT1
KEGG pathways: Biosynthesis of secondary metabolites; Terpenoid backbone biosynthesis
MetaCyc pathways: mono-trans, poly-cis decaprenyl phosphate biosynthesis

Crick, D.C.; Schulbach, M.C.; Zink, E.E.; Macchia, M.; Barontini, S.; Besra, G.S.; Brennan, P.J. Polyprenyl phosphate biosynthesis in Mycobacterium tuberculosis and Mycobacterium smegmatis (2000), J. Bacteriol., 182, 5771-5778.
Organisms: Mycobacterium tuberculosis, Mycobacterium tuberculosis H37Rv, Mycolicibacterium smegmatis
Natural substrates and products: geranyl diphosphate + isopentenyl diphosphate -> (2Z,6E)-farnesyl diphosphate + diphosphate (step in polyprenylphosphate biosynthesis, overview) [Mycolicibacterium smegmatis, Mycobacterium tuberculosis, Mycobacterium tuberculosis H37Rv]
Substrates and products: geranyl diphosphate + isopentenyl diphosphate -> (2Z,6E)-farnesyl diphosphate + diphosphate (stereospecific reaction; product: i.e. omega,E,Z-farnesyl diphosphate) [Mycolicibacterium smegmatis, Mycobacterium tuberculosis, Mycobacterium tuberculosis H37Rv]
Metals and ions: Mg2+ (activates) [Mycolicibacterium smegmatis, Mycobacterium tuberculosis]
Localisation: cytosol (major activity) [Mycolicibacterium smegmatis, Mycobacterium tuberculosis]; membrane (minor activity) [Mycolicibacterium smegmatis, Mycobacterium tuberculosis]
pH optimum: 7.9 (assay at) [Mycolicibacterium smegmatis, Mycobacterium tuberculosis]
Temperature optimum: 37 °C (assay at) [Mycolicibacterium smegmatis, Mycobacterium tuberculosis]

Schulbach, M.C.; Brennan, P.J.; Crick, D.C. Identification of a short (C15) chain Z-isoprenyl diphosphate synthase and a homologous long (C50) chain isoprenyl disphosphate synthase in Mycobacterium tuberculosis (2000), J. Biol. Chem., 275, 22876-22881.
Organisms: Mycobacterium tuberculosis, Mycobacterium tuberculosis H37Rv
Natural substrates and products: (E)-geranyl diphosphate + isopentenyl diphosphate -> (2Z,6E)-farnesyl diphosphate + diphosphate (stereospecific reaction) [Mycobacterium tuberculosis, Mycobacterium tuberculosis H37Rv]
Metals and ions: Mg2+ (activates) [Mycobacterium tuberculosis]
Specific activity: 0.00093 µmol/min/mg (recombinant Rv1086 in cytosol of Mycobacterium smegmatis) [Mycobacterium tuberculosis]; 0.00097 µmol/min/mg (recombinant Rv1086 in membranes of Mycobacterium smegmatis) [Mycobacterium tuberculosis]
Subunits: the enzyme contains a DD(XX)2D motif, secondary structure analysis [Mycobacterium tuberculosis]
pH optimum: 7.9 (assay at) [Mycobacterium tuberculosis]
Temperature optimum: 37 °C (assay at) [Mycobacterium tuberculosis]
Cloning: Rv1086, DNA and amino acid sequence determination and anaylsis, overexpression in Mycobacterium smegmatis cytosol and membranes, the transformed cells show a 5fold increased enzyme activity [Mycobacterium tuberculosis]
Names used: Rv1086 [Mycobacterium tuberculosis]; short (C15) chain Z-isoprenyl diphosphate synthase [Mycobacterium tuberculosis]

Schulbach, M.C.; Mahapatra, S.; Macchia, M.; Barontini, S.; Papi, C.; Minutolo, F.; Bertini, S.; Brennan, P.J.; Crick, D.C. Purification, enzymatic characterization, and inhibition of the Z-farnesyl diphosphate synthase from Mycobacterium tuberculosis (2001), J. Biol. Chem., 276, 11624-11630.
Organisms: Mycobacterium tuberculosis, Mycobacterium tuberculosis H37Rv
Natural substrates and products: (E)-geranyl diphosphate + isopentenyl diphosphate -> (2Z,6E)-farnesyl diphosphate + diphosphate (stereospecific reaction) [Mycobacterium tuberculosis, Mycobacterium tuberculosis H37Rv]
Substrates and products: (E)-neryl diphosphate + isopentenyl diphosphate -> (2Z,6Z)-farnesyl diphosphate + diphosphate (stereospecific reaction) [Mycobacterium tuberculosis, Mycobacterium tuberculosis H37Rv]
Metals and ions: Mg2+ (optimal at 1.0 mM, the enzyme absolutely requires a divalent cation) [Mycobacterium tuberculosis]; Mn2+ (optimal at 0.1 mM, the enzyme absolutely requires a divalent cation, inhibition by Mn2+ at higher concentration of 1.0-5.0 mM) [Mycobacterium tuberculosis]; no activation by Zn2+ and Ca2+ up to 5 mM [Mycobacterium tuberculosis]
Inhibitors (-): (1-[[(3E)-4,8-dimethylnona-3,7-dien-1-yl](hydroxy)phosphoryl]-1-ethylpropyl)phosphonic acid [Mycobacterium tuberculosis]; (E)-1-ethyl-1-[(4,8-dimethyl-3,7-nonadienyl)hydroxyphosphoryl] propyl phosphonic acid tripotassium salt [Mycobacterium tuberculosis]; (E)-geranyl diphosphate analogues (design and synthesis of substrate analogue inhibitors, overview) [Mycobacterium tuberculosis]; citronellyl diphosphate [Mycobacterium tuberculosis]; EDTA (complete inhibition at 10 mM) [Mycobacterium tuberculosis]; Mn2+ (optimal at 0.1 mM, the enzyme absolutely requires a divalent cation, inhibition by Mn2+ at higher concentration of 5.0 mM) [Mycobacterium tuberculosis]; no inhibition by dipotassium salt of (E)-1-[(3,7-methyl-2,6-octadienyl)aminocarbonyl] propyl phosphonic acid, dipotassium salt of (E)-1-[[(3,7-methyl-2,6-octadienyl)oxy]aminocarbonyl] propyl phosphonic acid, and dipotassium salt of (E)-2-oxo-2-[(3,7-methyl-2,6-octadienyl)oxy-[amino]ethyl]phosphonic acid [Mycobacterium tuberculosis]
KM: 0.016 mM for (E)-neryl diphosphate (pH 7.9, 37°C) [Mycobacterium tuberculosis]; 0.038 mM for (E)-geranyl diphosphate (pH 7.9, 37°C) [Mycobacterium tuberculosis]; 0.124 mM for isopentenyl diphosphate (pH 7.9, 37°C) [Mycobacterium tuberculosis]
Specific activity: 0.0007 µmol/min/mg (in presence of 1.0 mM Mg2+) [Mycobacterium tuberculosis]; 0.0014 µmol/min/mg (in presence of 0.1 mM Mn2+) [Mycobacterium tuberculosis]
pH optimum: 7-8 [Mycobacterium tuberculosis]
pH range: 5.5-9.5 [Mycobacterium tuberculosis]
Purification: native enzyme in a single step by chitin affinity chromatography [Mycobacterium tuberculosis]
Names used: omega,E,Z-FPP [Mycobacterium tuberculosis]; Z-FPP synthase [Mycobacterium tuberculosis]

Ambo, T.; Noike, M.; Kurokawa, H.; Koyama, T. Cloning and functional analysis of novel short-chain cis-prenyltransferases (2008), Biochem. Biophys. Res. Commun., 375, 536-540.
Organisms: Corynebacterium efficiens, Corynebacterium glutamicum, Mycobacterium tuberculosis, Thermobifida fusca
Substrates and products: geranyl diphosphate + isopentenyl diphosphate -> diphosphate + (2Z,6E)-farnesyl diphosphate (only geranyl diphosphate is the acceptable substrate among the three allylic substrates, dimethylallyl diphosphate, geranyl diphosphate, and farnesyl diphosphate) [Corynebacterium glutamicum, Mycobacterium tuberculosis, Thermobifida fusca, Corynebacterium efficiens]
KM: 0.0012 mM for isopentenyl diphosphate (pH 7.5, 37°C) [Thermobifida fusca]; 0.0023 mM for geranyl diphosphate (pH 7.5, 37°C) [Thermobifida fusca]; 0.0027 mM for isopentenyl diphosphate (pH 7.5, 37°C) [Corynebacterium efficiens]; 0.0041 mM for geranyl diphosphate (pH 7.5, 37°C) [Corynebacterium efficiens]; 0.0045 mM for isopentenyl diphosphate (pH 7.5, 37°C) [Mycobacterium tuberculosis]; 0.0067 mM for isopentenyl diphosphate (pH 7.5, 37°C) [Corynebacterium glutamicum]; 0.0068 mM for geranyl diphosphate (pH 7.5, 37°C) [Corynebacterium glutamicum]; 0.0078 mM for geranyl diphosphate (pH 7.5, 37°C) [Mycobacterium tuberculosis]
kcat: 141 s-1 for geranyl diphosphate (pH 7.5, 37°C) [Corynebacterium efficiens]; 173 s-1 for isopentenyl diphosphate (pH 7.5, 37°C) [Corynebacterium efficiens]; 229 s-1 for geranyl diphosphate (pH 7.5, 37°C) [Thermobifida fusca]; 282 s-1 for isopentenyl diphosphate (pH 7.5, 37°C) [Thermobifida fusca]; 329 s-1 for isopentenyl diphosphate (pH 7.5, 37°C) [Corynebacterium glutamicum]; 329 s-1 for geranyl diphosphate (pH 7.5, 37°C) [Corynebacterium glutamicum]; 788 s-1 for isopentenyl diphosphate (pH 7.5, 37°C) [Mycobacterium tuberculosis]; 860 s-1 for geranyl diphosphate (pH 7.5, 37°C) [Mycobacterium tuberculosis]
kcat/KM: 34390 mM-1 s-1 for geranyl diphosphate (pH 7.5, 37°C) [Corynebacterium efficiens]; 48380 mM-1 s-1 for geranyl diphosphate (pH 7.5, 37°C) [Corynebacterium glutamicum]; 49100 mM-1 s-1 for isopentenyl diphosphate (pH 7.5, 37°C) [Corynebacterium glutamicum]; 64070 mM-1 s-1 for isopentenyl diphosphate (pH 7.5, 37°C) [Corynebacterium efficiens]; 99570 mM-1 s-1 for geranyl diphosphate (pH 7.5, 37°C) [Thermobifida fusca]; 110300 mM-1 s-1 for geranyl diphosphate (pH 7.5, 37°C) [Mycobacterium tuberculosis]; 175100 mM-1 s-1 for isopentenyl diphosphate (pH 7.5, 37°C) [Mycobacterium tuberculosis]; 235000 mM-1 s-1 for isopentenyl diphosphate (pH 7.5, 37°C) [Thermobifida fusca]
Variants: I59A (change in product chain-length, produces prenyl products with chain length up to C50) [Thermobifida fusca]; I59F (inactive mutant enzyme) [Thermobifida fusca]; I59M (change in product chain-length, produces prenyl products with chain length up to C50) [Thermobifida fusca]; I59V (change in product chain-length, produces prenyl products with chain length up to C50) [Thermobifida fusca]
Subunits: x * 31000, SDS-PAGE, calculated from sequence [Corynebacterium glutamicum, Thermobifida fusca, Corynebacterium efficiens]
Molecular weight: 31000 Da (x * 31000, SDS-PAGE, calculated from sequence) [Corynebacterium glutamicum, Thermobifida fusca, Corynebacterium efficiens]
pH optimum: 7.5 (assay at) [Corynebacterium glutamicum, Mycobacterium tuberculosis, Thermobifida fusca, Corynebacterium efficiens]
Temperature optimum: 37 °C (assay at) [Corynebacterium glutamicum, Mycobacterium tuberculosis, Thermobifida fusca, Corynebacterium efficiens]
Cloning: expression in Escherichia coli [Corynebacterium glutamicum, Thermobifida fusca, Corynebacterium efficiens]
Names used: cis-farnesyl diphosphate synthase [Corynebacterium glutamicum, Mycobacterium tuberculosis, Thermobifida fusca, Corynebacterium efficiens]; cis-FPS [Corynebacterium glutamicum, Mycobacterium tuberculosis, Thermobifida fusca, Corynebacterium efficiens]

Wang, W.; Dong, C.; McNeil, M.; Kaur, D.; Mahapatra, S.; Crick, D.C.; Naismith, J.H. The structural basis of chain length control in Rv1086 (2008), J. Mol. Biol., 381, 129-140.
Organisms: Mycobacterium tuberculosis, Mycobacterium tuberculosis H37Rv
Protein: Rv1086 (P9WFF5) [Mycobacterium tuberculosis, Mycobacterium tuberculosis H37Rv]
Substrates and products: (E,E)-farnesyl diphosphate + isopentenyl diphosphate -> ? + diphosphate (product: no substrate for wild-type enzyme. Mutant L84A/L85A synthesizes prenyl diphosphates containing 50 carbon atoms) [Mycobacterium tuberculosis, Mycobacterium tuberculosis H37Rv]; geranyl diphosphate + isopentenyl diphosphate -> (2Z,6E)-farnesyl diphosphate + diphosphate (product: product of wild-type.Mutant L84A/L85A synthesizes prenyl diphosphates containing 20 carbon atoms) [Mycobacterium tuberculosis, Mycobacterium tuberculosis H37Rv]; geranyl diphosphate + isopentenyl diphosphate -> diphosphate + (2Z,6E)-farnesyl diphosphate [Mycobacterium tuberculosis, Mycobacterium tuberculosis H37Rv]
KM: 0.15 mM for geranyl diphosphate (mutant L84A/L85F) [Mycobacterium tuberculosis]; 0.15 mM for geranyl diphosphate (pH 7.9, 37°C, mutant enzyme L84A/L85F) [Mycobacterium tuberculosis]
Variants: L84A (potentially important in limiting chain length. The mutant L84A is not expressed in a soluble form) [Mycobacterium tuberculosis]; L84A/L85F (mutant enzyme has a Km-value for geranyl diphosphate of 0.15 mM compared to 0.038 mM for wild-type Rv108612) [Mycobacterium tuberculosis]; L84A/L85F (well expressed and active. Mutant protein is capable of synthesizing prenyl diphosphates containing 20 carbon atoms when geranyl diphosphate is used as the allylic substrate and 50 carbon atoms when EE-farnesyl diphosphate is used as the allylic substrate) [Mycobacterium tuberculosis]; V107G (inactive) [Mycobacterium tuberculosis]
Subunits: dimer (gel filtration and crystallization data) [Mycobacterium tuberculosis]
Crystal structure: crystallization using sparse matrix screens and vapor diffusion, structure of apo Rv1086 with citronellyl diphosphate bound and with the product mimic (2E,6E)-farnesyl diphosphate bound. The maximal reaction rate of the wild-type enzyme is 10fold greater than that of the mutant enzyme [Mycobacterium tuberculosis]; in complex with citronellyl diphosphate and with product mimic (E,E)-farnesyl diphosphate [Mycobacterium tuberculosis]
Names used: Rv1086 [Mycobacterium tuberculosis]

Sato, T.; Takizawa, K.; Orito, Y.; Kudo, H.; Hoshino, T. Insight into C35 terpene biosyntheses by nonpathogenic Mycobacterium species: functional analyses of three Z-prenyltransferases and identification of dehydroheptaprenylcyclines (2010), ChemBioChem, 11, 1874-1881.
Organisms: Mycobacterium tuberculosis, Mycobacterium tuberculosis H37Rv, Mycolicibacterium chlorophenolicum, Mycolicibacterium chlorophenolicum JCM 7439, Mycolicibacterium vanbaalenii, Mycolicibacterium vanbaalenii JCM 13017
Protein: Rv1086 (P9WFF5) [Mycobacterium tuberculosis, Mycobacterium tuberculosis H37Rv]
Substrates and products: geranyl diphosphate + isopentenyl diphosphate -> (2Z,6E)-farnesyl diphosphate + diphosphate [Mycolicibacterium vanbaalenii, Mycolicibacterium chlorophenolicum, Mycobacterium tuberculosis, Mycobacterium tuberculosis H37Rv, Mycolicibacterium vanbaalenii JCM 13017, Mycolicibacterium chlorophenolicum JCM 7439]
Cloning: expressed in Escherichia coli BL21(DE3) cells [Mycolicibacterium vanbaalenii, Mycolicibacterium chlorophenolicum]
Purification: nickel-chelating affinity column chromatography [Mycolicibacterium vanbaalenii, Mycolicibacterium chlorophenolicum]
Names used: Mvan 4662 [Mycolicibacterium vanbaalenii]; Rv1086 [Mycobacterium tuberculosis]; ZPT1 [Mycolicibacterium chlorophenolicum]

Nagaki, M.; Ichijo, T.; Kobashi, R.; Yagihashi, Y.; Musashi, T.; Kawakami, J.; Ohya, N.; Gotoh, T.; Sagami, H. Substrate specificities of E- and Z-farnesyl diphosphate synthases with substrate analogs (2012), J. Mol. Catal. B, 80, 1-6.
Organisms: Thermobifida fusca
Protein: Tfu_0456 (Q47SS3)
Substrates and products: 8-hydroxygeranyl diphosphate + isopentenyl diphosphate -> (2Z)-12-hydroxyfarnesyl diphosphate + (2Z, 6Z)-16-hydroxygeranylgeranyl diphosphate + diphosphate (product: 16.7% yield of (2Z)-12-hydroxyfarnesyl diphosphate, 6.6% yield of (2Z, 6Z)-16-hydroxygeranylgeranyl diphosphate); the enzyme does not catalyze reactions between 8-tetrahydropyran-2-yloxygeranyl diphosphate and isopentenyl diphosphate
Cloning: expressed in Escherichia coli BL21(DE3) cells
Purification: His Trap column chromatography
Names used: Z-farnesyl diphosphate synthase; Z-FPP synthase

Wang, C.; Zhou, J.; Jang, H.J.; Yoon, S.H.; Kim, J.Y.; Lee, S.G.; Choi, E.S.; Kim, S.W. Engineered heterologous FPP synthases-mediated Z,E-FPP synthesis in E. coli (2013), Metab. Eng., 18, 53-59.
Organisms: Mycobacterium tuberculosis
Protein: Rv1086 (P9WFF5)
Natural substrates and products: geranyl diphosphate + isopentenyl diphosphate -> diphosphate + (2Z,6E)-farnesyl diphosphate
Substrates and products: the enzyme cannot use dimethylallyl diphosphate as a substrate
Metals and ions: Mg2+ (dependent on)
KM: 0.0045 mM for isopentenyl diphosphate (pH and temperature not specified in the publication); 0.0078 mM for geranyl diphosphate (pH and temperature not specified in the publication)
Variants: V107G (inactive)
Cloning: expressed in Escherichia coli SN-IRv cells
Names used: Rv1086; Z,E-FPP synthase